Organism: Homo sapiens

Regulation collected from pathway and interaction resources:
1. Signalling regulators without a cited paper, each activates [this gene product]: EPHB2, MAPK1 [KEGG]
2. ETS1 (Protein C-ets-1) inhibits (majority of sources) or activates [this gene product] [ExTRI, RegNetwork, TRED, TRRUST, DoRothEA confidence A; PMID 9780181, 1409722]
3. Binding partners, no direction known: ATP2A1 [KEGG]; CCND1 [KEGG]; CTNNB1 [KEGG]; DSC1 [KEGG]; GATA4 [KEGG]; HIF1A [KEGG]; MYC [KEGG]; MYH6 [KEGG]; PLB1 [KEGG]; PLN [KEGG]; RCAN1 [KEGG]; RCN1 [KEGG]; SETD2 [KEGG]; WNT4 [KEGG]

Intercellular roles and location: cell surface, plasma membrane, plasma membrane transmembrane, receptor, transmembrane
NetPath pathways: T Cell Receptor (TCR)

Target: TRB
Identifier: P0DSE2
Protein name: M1-specific T cell receptor beta chain